an L-alanyl-[SulM alanyl-carrier protein domain] (cpd48795) in ModelSEED biochemistry

formula C17H32N4O9PR2S, charge 1; SMILES *[NH2+][C@@H](COP(=O)([O-])OCC(C)(C)[C@@H](O)C(=O)NCCC(=O)NCCSC(=O)[C@H](C)[NH3+])C(*)=O

MetaCyc L-Alanyl-SulM

Formed in:
- (L-alanyl)adenylate + a [SulM alanyl-carrier protein domain] <=> AMP + H+ + an L-alanyl-[SulM alanyl-carrier protein domain] (rxn58182)
- ATP + L-Alanine + a [SulM alanyl-carrier protein domain] <=> PPi + AMP + an L-alanyl-[SulM alanyl-carrier protein domain] (rxn58315)
Consumed in:
- an L-alanyl-[SulM alanyl-carrier protein domain] <=> a D-alanyl-[SulM alanyl-carrier protein domain] (rxn58357)